Left side:
- prunetin [prunetin-5-olate]: CHEBI:147403; formula C16H11O5, charge -1; SMILES COc1cc([O-])c2c(=O)c(-c3ccc(O)cc3)coc2c1
- UDP-alpha-D-glucuronate [UDP-α-D-glucuronate(3−)]: CHEBI:58052; formula C15H19N2O18P2, charge -3; SMILES O=C([O-])[C@H]1O[C@H](OP(=O)([O-])OP(=O)([O-])OC[C@H]2O[C@@H](n3ccc(=O)[nH]c3=O)[C@H](O)[C@@H]2O)[C@H](O)[C@@H](O)[C@@H]1O
Right side:
- prunetin-4'-O-beta-D-glucuronide [prunetin-4'-O-β-D-glucuronide(1−)]: CHEBI:147404; formula C22H19O11, charge -1; SMILES COc1cc(O)c2c(=O)c(-c3ccc(O[C@@H]4O[C@H](C(=O)[O-])[C@@H](O)[C@H](O)[C@H]4O)cc3)coc2c1
- UDP [UDP(3−)]: CHEBI:58223; formula C9H11N2O12P2, charge -3; SMILES O=c1ccn([C@@H]2O[C@H](COP(=O)([O-])OP(=O)([O-])[O-])[C@@H](O)[C@H]2O)c(=O)[nH]1
Reaction SMILES (left to right): COC1=CC2=C(C(=O)C(C3=CC=C(O)C=C3)=CO2)C([O-])=C1.O=C1C=CN([C@@H]2O[C@H](COP(=O)([O-])OP(=O)([O-])O[C@H]3O[C@H](C(=O)[O-])[C@@H](O)[C@H](O)[C@H]3O)[C@@H](O)[C@H]2O)C(=O)N1>>COC1=CC2=C(C(=O)C(C3=CC=C(O[C@@H]4O[C@H](C(=O)[O-])[C@@H](O)[C@H](O)[C@H]4O)C=C3)=CO2)C(O)=C1.O=C1C=CN([C@@H]2O[C@H](COP(=O)([O-])OP(=O)([O-])[O-])[C@@H](O)[C@H]2O)C(=O)N1
Status: approved, chemically balanced.

Enzymes curated in Swiss-Prot (6 proteins, 3 organisms):
- Homo sapiens (Human): UGT1A1, UDP-glucuronosyltransferase 1A1 (P22309; physiological direction left-to-right; experimental; PMID:18052087); UGT1A10, UDP-glucuronosyltransferase 1A10 (Q9HAW8; physiological direction left-to-right; experimental; PMID:18052087); UGT1A8, UDP-glucuronosyltransferase 1A8 (Q9HAW9; physiological direction left-to-right; experimental; PMID:18052087)
- Mus musculus (Mouse): Ugt1a1, UDP-glucuronosyltransferase 1A1 (Q63886; physiological direction left-to-right; by similarity)
- Rattus norvegicus (Rat): Ugt1a1, UDP-glucuronosyltransferase 1A1 (Q64550; physiological direction left-to-right; by similarity); Ugt1a8, UDP-glucuronosyltransferase 1A8 (Q64634; physiological direction left-to-right; by similarity)

Literature: PMID:18052087, PMID:19545173

These participants make up RHEA:63588: prunetin + UDP-alpha-D-glucuronate = prunetin-4'-O-beta-D-glucuronide + UDP
Gene Ontology function: GO:0015020 glucuronosyltransferase activity
Specific form of: alcohol glucuronate acceptor + UDP-alpha-D-glucuronate = a beta-D-glucuronoside + UDP + H(+) (RHEA:63692)
